A glycan

Properties
Mass: 1046.9
Composition: (Gal)1 (Glc)2 (LRha)1 (Xyl)3

Name of this glycan: (Gal)1 (Glc)2 (LRha)1 (Xyl)3
KEGG glycan G05646

Cross-references
CCSD
GlyTouCan: G99331TA
JCGGDB: JCGG-STR011816
